Organism: Escherichia coli K-12
Cofactors: Magnesium
EC: 2.7.7.60
Copies in the complex: 2

Function
Catalyzes the formation of 4-diphosphocytidyl-2-C-methyl-D-erythritol from CTP and 2-C-methyl-D-erythritol 4-phosphate (MEP)

Reactions catalysed
2-C-methyl-D-erythritol 4-phosphate + Cytidine triphosphate + Hydrogen Ion => Pyrophosphate + 4-(cytidine 5'-diphospho)-2-C-methyl-D-erythritol

Enzyme or complex: 4-diphosphocytidyl-2C-methyl-D-erythritol synthase (2-C-methyl-D-erythritol 4-phosphate cytidylyltransferase, ispD, UniProt Q46893)